Complex: MTNR1A-MTNR1B-RGS20 complex
Species: Homo sapiens
Database: CORUM
Synonyms: RSG20-MT1-MT2 complex
Functions: G protein-coupled receptor signaling pathway
Cell line: HEK293 cells
Purification: bioluminescence resonance energy transfer
Reference: PMID 20859254

Subunits (3):
- MTNR1A (melatonin receptor 1A): Melatonin receptor type 1A
- MTNR1B (melatonin receptor 1B): Melatonin receptor type 1B
- RGS20 (regulator of G protein signaling 20): Regulator of G-protein signaling 20
